Pathway figure: Plasticity of myeloid-derived suppressor cells in cancer
Paper: Plasticity of myeloid-derived suppressor cells in cancer. Evgenii Tcyganov, et al. Curr Opin Immunol. ;51:76-82. PMC5943174, F1
Possible Homo sapiens genes, matched automatically to the figure's text: ARG1, NOS2, CCL3, IRF8, STAT3
Possible Mus musculus genes, matched automatically to the figure's text: Arg1, Nos2, Cxcl2, Ccl3, Irf8, Stat3, Mp

Caption: MDSC differentiate from common myeloid progenitors (CMP), and follow the pathway that involves granulocyte-macrophage progenitor (not shown) and various intermediate progenitors and precursors including common monocyte progenitors (cMOP). Figure shows most common changes observed in MDSC as compared to monocytes and neutrophils.
